Selenocysteinyl-tRNA(Sec) biosynthesis in Streptococcus pneumoniae (strain P1031)

Class: Aminoacyl-tRNA biosynthesis

Sub-pathway: L-seryl-tRNA(Sec) from L-serine and tRNA(Sec)
Step 1 of 1: Serine--tRNA ligase, gene serS (SPP_0442), UniProt C1CIR2, EC 6.1.1.11
  tRNA(Ser) + L-serine + ATP = L-seryl-tRNA(Ser) + AMP + diphosphate + H(+) [RHEA:12292]
  tRNA(Sec) + L-serine + ATP = L-seryl-tRNA(Sec) + AMP + diphosphate + H(+) [RHEA:42580]
  Location: Cytoplasm
  Function: Catalyzes the attachment of serine to tRNA(Ser). Is also able to aminoacylate tRNA(Sec) with serine, to form the misacylated tRNA L-seryl-tRNA(Sec), which will be further converted into selenocysteinyl-tRNA(Sec).
  Evidence for the pathway: by sequence model
